Regulon: HTCS_Rgu-2 regulon
Species: Bacteroides vulgatus ATCC 8482
Database: RegPrecise 3
Biological process: Rhamnogalacturonides utilization
Regulator family: [Other]
Regulator locus tag: BVU_0149
Regulog: HTCS_Rgu-2 - Bacteroidaceae
Regulator type: Transcription factor
Regulation mode: activator
Size: 28 genes in 8 operons
Method: comparative genomics reconstruction; positions are relative to the first gene's start codon

Regulated operons:
- susC_Ara-3-susD_Ara-3-BVU_1007-BVU_1008. Site: TAGAGTATTCAACA-(6)-TGTACAATAATCCA at -91 (score 7.7). Genes: susC_Ara-3 (BVU_1005): TonB-dependent outer membrane transporter of arabinan oligosaccharides; susD_Ara-3 (BVU_1006): Outer membrane polysaccharide binding protein for arabinan oligosaccharides; BVU_1007: Conserved hypothetical protein; BVU_1008: Putative endo-arabinanase.
- ramA-BVU_0175-rgaE2-BVU_0177. Site: TGAACAATATTCCA-(6)-TGAATAAAATTCCA at -88 (score 9.6). Genes: ramA (BVU_0174): Alfa-L-rhamnosidase (EC 3.2.1.40); BVU_0175: Predicted methylesterase; rgaE2 (BVU_0176): Rhamnogalacturonan endolyase; BVU_0177: Predicted alpha-L-rhamnosidase, GH28 family.
- BT4156-pehX4. Site: TGTATCATTTTTCA-(6)-TGTATGATTTTCCA at -69 (score 9.2). Genes: BT4156 (BVU_1768): Beta-galactosidase, GH2 family; pehX4 (BVU_1767): Polygalacturonase (EC 3.2.1.15 ).
- bguA-rghT-pehX3-BT4147-BVU_0185-pehX2-ramA. Site: TATACGAATTTCCA-(6)-TGTACTTCTTTCTA at -94 (score 9.3). Genes: bguA (BVU_0181): Beta-glucuronidase (EC 3.2.1.31); rghT (BVU_0182): Rhamnogalacturonan acetylesterase (EC 3.1.1.86); pehX3 (BVU_0183): Polygalacturonase (EC 3.2.1.15); BT4147 (BVU_0184): Conserved hypothetical protein; BVU_0185: Conserved hypothetical protein; pehX2 (BVU_0186): Predicted endopolygalacturonase; ramA (BVU_0187): Predicted alpha-L-rhamnosidase.
- BT2958-pehX5-BT4175-rhiN3-rhaU-HTCS_Rgu-2. Site: TGGACGAATTTCCA-(6)-TGTATCTTATTCTA at -85 (score 9.3). Genes: BT2958 (BVU_0154): Putative glycosil hydrolase, GH115 family; pehX5 (BVU_0153): Polygalacturonase (EC 3.2.1.15); BT4175 (BVU_0152): Predicted beta-galactosidase, PL11 family; rhiN3 (BVU_0151): Rhamnogalacturonyl hydrolase (EC 3.2.1.172); rhaU (BVU_0150): L-rhamnose mutarotase; HTCS_Rgu-2 (BVU_0149): Rhamnogalacturonan utilization hybrid two-component system, HTH AraC family.
- rhaH-BT4172. Site: TGAACGAATAAACA-(6)-TGAATGAATTTCTA at -108 (score 8.9). Genes: rhaH (BVU_0160): Rhamnogalacturonyl hydrolase; BT4172 (BVU_0159): Conserved hypothetical protein.
- BT2680-BVU_0161. Site: TGAACGAATTTCTA-(6)-TGTATCTTATTCTA at -87 (score 9). Genes: BT2680 (BVU_0162): Beta-galactosidase (EC 3.2.1.23); BVU_0161: Predicted beta-galactosidase, PL11 family.
- rhiN2. Site: TGCATAATATTCAA-(6)-TGTACACATTTCCA at -94 (score 8.7). Genes: rhiN2 (BVU_0178): Rhamnogalacturonyl hydrolase (EC 3.2.1.172).
